ASXL1/2 mutations and myeloid malignancies
ASXL1/2 mutations and myeloid malignancies. Edward A. Medina, et al. J Hematol Oncol. 2022;15:127. PMC9450349, F5

Therapeutic targeting of mutant ASXL1 in myeloid malignancies. Mutated ASXL1 (MT-ASXL1) stabilizes BAP1, resulting in a hyperactive MT-ASXL1/BAP1 complex that demonstrates increased localization to leukemogenic loci and subsequent reduction of repressive H2AK119Ub1 and H3K27me3. Targeting BAP1 decreases MT-ASXL1/BAP1 complex leukemogenicity. MT-ASXL1/BAP1 complex also deubiquinates and stabilizes AKT, resulting in enhanced signaling through AKT/mTOR pathway, leading to HSC/HPC dysfunction, clonal hematopoiesis of indeterminate potential (CHIP), and increased risk of leukemogenesis. Pharmacologic inhibition of mTOR (i.e., rapamycin) abrogates abnormal hematopoiesis. MT-ASXL1 gains interaction with bromodomain-containing protein 4 (BRD4) leading to aberrant acetylation of H3 (e.g., H3K27 and H3K122Ac), marks associated with open chromatin and active transcription, leading to leukemogenic gene activation and HSC/HPC dysfunction. BET bromodomain inhibitors (BETis) reduce the levels of H3K122Ac and H3K27Ac and normalize HSC/HPC functions

Possible Homo sapiens genes, matched automatically to the figure's text: BRD4, BAP1, MTOR
